Organism: Syntrophotalea carbinolica (strain DSM 2380 / NBRC 103641 / GraBd1) (Pelobacter carbinolicus)

Member: Putative 8-amino-7-oxononanoate synthase, gene bioF (Pcar_1665), UniProt Q3A3Z8, EC 2.3.1.47
  6-carboxyhexanoyl-[ACP] + L-alanine + H(+) = (8S)-8-amino-7-oxononanoate + holo-[ACP] + CO2 [RHEA:42288]
  Cofactors: pyridoxal 5'-phosphate
  Function: Catalyzes the decarboxylative condensation of pimeloyl-[acyl-carrier protein] and L-alanine to produce 8-amino-7-oxononanoate (AON), [acyl-carrier protein], and carbon dioxide.

Sub-pathway: biotin from 7,8-diaminononanoate
Step 2 of 2: Biotin synthase, gene bioB (Pcar_1458), UniProt Q3A4K3, EC 2.8.1.6
  (4R,5S)-dethiobiotin + (sulfur carrier)-SH + 2 reduced [2Fe-2S]-[ferredoxin] + 2 S-adenosyl-L-methionine = (sulfur carrier)-H + biotin + 2 5'-deoxyadenosine + 2 L-methionine + 2 oxidized [2Fe-2S]-[ferredoxin] [RHEA:22060]
  Cofactors: [4Fe-4S] cluster, [2Fe-2S] cluster
  Function: Catalyzes the conversion of dethiobiotin (DTB) to biotin by the insertion of a sulfur atom into dethiobiotin via a radical-based mechanism.
  Evidence for the pathway: by sequence model

Pathway: biotin biosynthesis (cofactor biosynthesis) in Syntrophotalea carbinolica (strain DSM 2380 / NBRC 103641 / GraBd1) (Pelobacter carbinolicus).
